Pathway: D-galactonate degradation
Organism: Xanthomonas oryzae pv. oryzae (strain MAFF 311018)

Class: Carbohydrate acid metabolism

Sub-pathway: D-glyceraldehyde 3-phosphate and pyruvate from D-galactonate
Step 1 of 3: D-galactonate dehydratase, gene dgoD (XOO2769), UniProt Q2P1Q3, EC 4.2.1.6
  D-galactonate = 2-dehydro-3-deoxy-D-galactonate + H2O [RHEA:18649]
  Cofactors: Mg(2+)
  Evidence for the pathway: by sequence model
